ammonium 4,8-dioxa-3H-perfluorononanoate
Homo sapiens, Comparative Toxicogenomics Database, MeSH C558144

Ammonium 4,8-dioxa-3H-perfluorononanoate results in increased expression of mRNA:
- PAX8, TSHR (PMID 34246126)

Ammonium 4,8-dioxa-3H-perfluorononanoate results in increased expression of protein:
- PAX8 (PMID 34246126)
